Pathway: CMP-3-deoxy-D-manno-octulosonate biosynthesis
Organism: Xylella fastidiosa (strain M12)

Class: Nucleotide-sugar biosynthesis

Sub-pathway: CMP-3-deoxy-D-manno-octulosonate from 3-deoxy-D-manno-octulosonate and CTP
Step 1 of 1: 3-deoxy-manno-octulosonate cytidylyltransferase, gene kdsB (Xfasm12_1327), UniProt B0U330, EC 2.7.7.38
  3-deoxy-alpha-D-manno-oct-2-ulosonate + CTP = CMP-3-deoxy-beta-D-manno-octulosonate + diphosphate [RHEA:23448]
  Location: Cytoplasm
  Evidence for the pathway: by sequence model
